Pathway: methylglyoxal degradation
Organism: Agrobacterium fabrum (strain C58 / ATCC 33970) (Agrobacterium tumefaciens (strain C58))

Class: Secondary metabolite metabolism

Sub-pathway: (R)-lactate from methylglyoxal
Step 2 of 2: Hydroxyacylglutathione hydrolase, gene gloB (Atu3614), UniProt Q8U9W1, EC 3.1.2.6
  an S-(2-hydroxyacyl)glutathione + H2O = a 2-hydroxy carboxylate + glutathione + H(+) [RHEA:21864]
  Cofactors: Zn(2+)
  Evidence for the pathway: by sequence model
